# Limonene and Pinene Degradation (SMP0014203, PW015067)

Organism: Arabidopsis thaliana
Category: Metabolite Pathway / Metabolic

## Reactions and transport
1. Reduced acceptor + Oxygen + α-pinene => Acceptor + 2-Pinen-10-ol + Water; catalyst: cytochrome P450 78A5 (CYP78A5); EC 1.14.-.-; in Endoplasmic Reticulum
2. Perillyl aldehyde + Water + NAD => Perillic acid + Hydrogen Ion + NADH; catalyst: aldehyde dehydrogenase family 3 member H1 (ALDH3H1); in Endoplasmic Reticulum
3. 2 Hydrogen Ion + 2 Electron + Oxygen + α-pinene => Water + Pinocarveol; catalyst: cytochrome P450 78A5 (CYP78A5); in Endoplasmic Reticulum

## Linked pathways
Monoterpenoid Biosynthesis via Perillyl aldehyde

## Proteins
cytochrome P450 78A5 (CYP78A5, Q9LMX7); aldehyde dehydrogenase family 3 member H1 (ALDH3H1, Q70DU8)

## Metabolites
2-Pinen-10-ol; Acceptor; Electron; Hydrogen Ion; NAD; NADH; Oxygen; Perillic acid; Perillyl aldehyde; Pinocarveol; Reduced acceptor; Water; α-pinene

## Description
Both enzymes involved with the known reactions for limonene and pinene degradation in Arabidopsis thaliana are membrane-localized (e.g. endoplasmic reticulum membrane). The first enzyme, an aldehyde dehydrogenase (NAD+), catalyzes the conversion of perillyl aldehyde into perillic acid. The second enzyme, a cytochrome P450 protein, catalyzes the conversions of alpha-pinene to myrtenol and to pinocarveol, thus exhibiting both alpha-pinene dehydrogenase and alpha-pinene monooxygenase activity.

## References
PMID 10476073, PMID 18061566, PMID 18492871, PMID 24463048, PMID 11130712, PMID 27862469